Pathway: D-galactose 6-phosphate degradation
Organism: Staphylococcus aureus (strain JH9)

Class: Carbohydrate metabolism

Sub-pathway: D-tagatose 6-phosphate from D-galactose 6-phosphate
Step 1 of 1: Galactose-6-phosphate isomerase subunit LacA, gene lacA (SaurJH9_2226), UniProt A5IUY4, EC 5.3.1.26
  aldehydo-D-galactose 6-phosphate = keto-D-tagatose 6-phosphate [RHEA:13033]
  Evidence for the pathway: by sequence model
Step 1 of 1: Galactose-6-phosphate isomerase subunit LacB, gene lacB (SaurJH9_2225), UniProt A5IUY3, EC 5.3.1.26
  aldehydo-D-galactose 6-phosphate = keto-D-tagatose 6-phosphate [RHEA:13033]
  Evidence for the pathway: by sequence model
